Curated chemical-gene interactions, Comparative Toxicogenomics Database
Organism: Felis catus

Effects on cell and tissue processes:
- Naltrexone inhibits the reaction [the compound results in decreased regulation of blood pressure], in Blood Vessels (PMID 6166807)
- the compound results in decreased regulation of blood pressure, in Blood Vessels (PMID 6166807)
- Naltrexone inhibits the reaction [the compound results in decreased regulation of heart rate], in Heart (PMID 6166807)
- the compound results in decreased regulation of heart rate, in Heart (PMID 6166807)

Compound: paracymethadol (MeSH C020783)
